MNXR172618: reaction in the MetaNetX namespace

Reaction: octanoyl-CoA (MNXM1093479) + Glucosylglycerate (MNXM819734) = Octanoyl-glucosylglycerate (MNXM1100054) + CoA (MNXM727276)
Not balanced or not checked.
Compounds:
- octanoyl-CoA (MNXM1093479; chebi:57386), C29H46N7O17P3S, charge -4, SMILES CCCCCCCC(=O)SCCNC(=O)CCNC(=O)[C@H](O)C(C)(C)COP(=O)([O-])OP(=O)([O-])OC[C@H]1O[C@@H](N2C=NC3=C2N=CN=C3N)[C@H](O)[C@@H]1OP(=O)([O-])[O-]
- Glucosylglycerate (MNXM819734; sabiorkM:30689), C9H16O9, charge 0, SMILES O=C(OC1O[C@H](CO)[C@@H](O)[C@H](O)[C@H]1O)C(O)CO
- Octanoyl-glucosylglycerate (MNXM1100054; sabiorkM:30688)
- CoA (MNXM727276; chebi:57287), C21H32N7O16P3S, charge -4, SMILES CC(C)(COP(=O)([O-])OP(=O)([O-])OC[C@H]1O[C@@H](N2C=NC3=C2N=CN=C3N)[C@H](O)[C@@H]1OP(=O)([O-])[O-])[C@@H](O)C(=O)NCCC(=O)NCCS
EC numbers: 2.3.1

The same reaction in each source database:
- SABIO-RK 14794: Octanoyl-CoA + Glucosylglycerate = Coenzyme A + Octanoyl-glucosylglycerate
